# 5,10-methylenetetrahydrofolate:deoxycytidylate 5-hydroxymethyltransferase
KEGG reaction R01669

[Equation]
5,10-Methylenetetrahydrofolate + H2O + dCMP <=> Tetrahydrofolate + 5-Hydroxymethyldeoxycytidylate

[Compounds]
* H2O (C00001, H2O)
* Tetrahydrofolate (C00101, C19H23N7O6)
* 5,10-Methylenetetrahydrofolate (C00143, C20H23N7O6)
* dCMP (C00239, C9H14N3O7P)
* 5-Hydroxymethyldeoxycytidylate (C03997, C10H16N3O8P)

[Substrate-product pairs]
* Tetrahydrofolate / 5,10-Methylenetetrahydrofolate (RC00022)
* dCMP / 5-Hydroxymethyldeoxycytidylate (RC00209)

[Pathways]
* Pyrimidine metabolism (map00240)
* One carbon pool by folate (map00670)
* Metabolic pathways (map01100)

[Enzymes]
* deoxycytidylate 5-hydroxymethyltransferase (EC 2.1.2.8)

[Orthologs]
* Straboviridae dCMP hydroxymethylase (gp42, K19796)

[Cross-references]
* RHEA: 11283
